EC 1.15.1.1: superoxide dismutase (BRENDA) (part 27 of 36)
Reaction: 2 superoxide + 2 H+ = O2 + H2O2

Temperature range:
- DaSOD belongs to a very small group of SODs active at cold temperatures (0°C), and the second of its kind active at -20°C; Deschampsia antarctica [Rojas-Contreras 2015]
- the temperature profile of this enzyme shows a broad range of activity compared with other superoxide dismutases; Avicennia marina [Zeinali 2017]
- 10-60 °C (activity range, profile overview); Mycobacterium sp. [Nam 2011]
- 20-45 °C (high activity within this range); Sus scrofa [Orzolek 2013]
- 20-70 °C (activity range, over 70% of the maximall activity within this range, profile overview); Avicennia marina [Zeinali 2017]
- 25-55 °C (high activity range); Sonneratia alba [Yang 2015]
- 25-70 °C (activity range, profile overview. Relative activities at 25°C and 50°C are about 80% and 73%, respectively, of maximal activity at 40°C); Sardinella aurita [Ben Khaled 2014]
- 25-80 °C (activity range, profile overview); Bacillus sp. (in: Bacteria) [Areekit 2011]
- 25-85 °C (at pH 7.8, temperature profile, overview); Aspergillus niger [Dolashki 2008]
- 35 °C (maximal enzyme activity at 35°C, and 29.8% relative activity at 0°C); Ulva linza [Zeinali 2015]
- 35-90 °C; Thermochaetoides thermophila [Guo 2008]
- 40-90 °C (40°C: about 50% of maximal activity, 90°C: 75% of maximal activity); Acidilobus saccharovorans [Slutskaya 2012]
- 40-90 °C (activity range, profile overview); Acidilobus saccharovorans [Slutskaya 2012]
- 5-25 °C (optimum activity at 5°C, 80% of maximal activity at 25°C); Exiguobacterium sp. [Nonaka 2014]
- 5-80 °C (temprature profile, overview); Triticum aestivum [Lai 2008]
- 50 °C (activity range); Stemona tuberosa [Niyomploy 2013]
- 50 °C (activity range, 13.9% of maximal activity at 0°C, 25.7% at 10°C); Pseudoalteromonas sp. ANT506 [Wang 2016b]
- 50-90 °C; Thermoascus aurantiacus [Song 2009]
- 60-115 °C (activity range, profile, overview); Thermus thermophilus [Liu 2011]
- 70 °C (activity range, 20% of maximal activity at 0°C, high activity at 10-40°C); Deschampsia antarctica [Rojas-Contreras 2015]
- 80 °C (activity range between -10-80°C); Curcuma aromatica, Caragana jubata [Kumar 2014, Kumar 2016]

pI:
- isoelectric focusing reveals four isoelectric variants in the recombinant JcCu/Zn-SOD, with pI values of 7.04, 7.33, 8.62, and 8.77; Jatropha curcas [Chao 2013]
- the enzyme has a low isoelectric point; Prionace glauca [Zeinali 2015]
- 1.6-1.8 (two pI ranges: 5.14-4.0 and 1.6-1.8, isoelectric focusing); Debaryomyces hansenii [Zeinali 2015]
- 3.6 (isoelectric focusing, isozyme SODII); Phytomonas sp. [Marin 2004]
- 3.75 (isoelectric focusing); Leishmania peruviana [Longoni 2014]
- 3.8 (SODIV, isoelectric focussing); Trypanosoma cruzi [Mateo 2008]
- 3.8 (isoelectric focusing); Deinococcus radiophilus [Yun 2004]
- 4 (isozyme SODI, isoelectric focusing); Triticum aestivum [Lai 2008]
- 4-5.14 (two pI ranges: 5.14-4.0 and 1.6-1.8, isoelectric focusing); Debaryomyces hansenii [Zeinali 2015]
- 4.1; Photobacterium sepia [Zeinali 2015]
- 4.2 (isoelectric focusing); Porphyridium purpureum [Zeinali 2015]
- 4.4; Photobacterium leiognathi [Zeinali 2015]
- 4.4 (isoelectric focusing); Methylobacillus sp. [Seo 2007]
- 4.55 (isoform with molecular weight of 130 kDa, CuZn-type, induction by exposure of mussels to copper); Mytilus edulis [Manduzio 2003]
- 4.55 (isozyme 3, isoelectric focusing); Mytilus edulis [Zeinali 2015]
- 4.6 (isoform with molecular weight of 155 kDa, CuZn-type); Mytilus edulis [Manduzio 2003]
- 4.6 (isozyme 1, isoelectric focusing); Mytilus edulis [Zeinali 2015]
- 4.65; Geobacillus sp. EPT3 [Zeinali 2015]
- 4.65 (sequence calculation); Geobacillus sp. [Zhu 2013]
- 4.7 (isoform with molecular weight of 205 kDa, CuZn-type); Mytilus edulis [Manduzio 2003]
- 4.7 (isozyme 2, isoelectric focusing); Mytilus edulis [Zeinali 2015]
- 5.09 (sequence calculation); Pseudoalteromonas sp. ANT506 [Wang 2016b]
- 5.14 (calculated); Nostoc sp. [Regelsberger 2004]
- 5.2 (SODIII, isoelectric focussing); Trypanosoma cruzi [Mateo 2008]
- 5.31 (SOD1, sequence calculation); Crypthecodinium cohnii [Dufernez 2008]
- 5.31 (calculated); Vigna unguiculata [Moran 2003]
- 5.31 (sequence calculation); Bacillus sp. (in: Bacteria) [Areekit 2011]
- 5.33 (sequence calculation); Withania somnifera, Mycobacterium sp. [Madanala 2011, Nam 2011]
- 5.4 (sequence calculation); Amaranthus hypochondriacus [Montero-Moran 2015]
- 5.54 (sequence calcualtion); Rhodothermus sp. [Wang 2008]
- 5.6 (Fe-SOD, i.e. SodB, isoelectric focusing); Pseudomonas putida [Heim 2003]
- 5.65 (sequence calculation); Hyphantria cunea [Yamamoto 2007]
- 5.66 (mitochondrial Mn-SOD, isoelectric focusing); Citrullus lanatus [Rodriguez-Serrano 2007]
- 5.75 (peroxisomal Mn-SOD, isoelectric focusing); Citrullus lanatus [Rodriguez-Serrano 2007]
- 5.76 (isoelectric focusing); Cenchrus americanus [Mahanty 2012]
- 5.78 (sequence calculation); Bombyx mori, Sonneratia alba [Yamamoto 2007, Yang 2015]
- 5.8 (SodB, isoelectric focusing); Yersinia enterocolitica [Dhar 2013]
- 5.82 (sequence calculation); Caragana jubata [Kumar 2016]
- 5.9 (Mn-SOD, i.e. SodA, isoelectric focusing); Pseudomonas putida [Heim 2003]
- 5.9 (isoelectric focusing, recombinant enzyme); Nostoc sp. [Regelsberger 2004]
- 6 (isoelectric focusing); Metarhizium anisopliae [Tolfo Bittencourt 2004]
- 6.15 (sequence calculation); Deschampsia antarctica [Sanchez-Venegas 2009]
- 6.2 (SodA, isoelectric focusing); Yersinia enterocolitica [Dhar 2013]
- 6.2 (recombinant enzyme, isoelectric focusing); Thermus thermophilus [Liu 2011]
- 6.3 (cytoplasmic CuZn-SOD, sequence calculation); Haliotis diversicolor supertexta [Zhang 2008]
- 6.35; Lampanyctus crocodilus [Zeinali 2015]
- 6.39 (Cu/Zn-SOD sequence calculation); Kluyveromyces marxianus [Raimondi 2008]
- 6.42 (sequence calculation); Sonneratia alba [Wang 2013]
- 6.5 (calculated); Haliotis discus [Ekanayake 2006]
- 6.71 (calculated from sequence); Saccharolobus solfataricus [Maaty 2009]
- 6.75 (sequence calculation); Laternula elliptica [Park 2009]
- 6.8 (SODII, isoelectric focussing); Trypanosoma cruzi [Mateo 2008]
- 6.8 (isoelectric focusing, isozyme SODI); Phytomonas sp. [Marin 2004]
- 6.86 (calculated); Trypanosoma brucei [Dufernez 2006]
- 6.9 (SODI, isoelectric focussing); Trypanosoma cruzi [Mateo 2008]
- 7 (isoelectric focusing); Cordyceps militaris [Wang 2005a, Wang 2005b]
- 7.04 (isoelectric focusing, recombinant JcCu/Zn-SOD); Jatropha curcas [Chao 2013]
- 7.33 (isoelectric focusing, recombinant JcCu/Zn-SOD); Jatropha curcas [Chao 2013]
- 7.89 (sequence calculation); Rhodotorula mucilaginosa [Kan 2017]
- 8.29 (sequence calculation, MnSOD); Danio rerio [Lin 2009a]
- 8.4 (isoelectric focusing); Saccharolobus solfataricus [Gogliettino 2004]
- 8.5; Saccharolobus solfataricus [Dello Russo 1997]
- 8.62 (isoelectric focusing, recombinant JcCu/Zn-SOD); Jatropha curcas [Chao 2013]
- 8.65 (calculated); Trypanosoma brucei [Dufernez 2006]
- 8.77 (isoelectric focusing, recombinant JcCu/Zn-SOD); Jatropha curcas [Chao 2013]
- 8.77 (sequence calculation); Cherax quadricarinatus [Gu 2014]
- 9.2 (calculated); Bombyx mori [Yamamoto 2005]
- enzyme mutants H29A and H171A 8; Thermus thermophilus [Li 2016c]

pH stability:
- highest stability at alkaline pH; Pisum sativum [Sevilla 1982]
- the purified recombinant His-tagged enzyme's activity shows a broad range of pH sustainability; Pisum sativum [Tuteja 2015]
- the recombinant purified enzyme is highly stable at neutral and alkaline pHs but is relatively unstable in acidic condition; Cryptosporidium parvum [Kang 2008]
- 1-2 (purified recombinant enzyme, 10 min, inactivation); Meretrix meretrix [Gao 2012]
- 1-9 (recombinant RmFeSOD shows good pH stability in the pH 1.0-9.0 after 1 h incubation); Rhodotorula mucilaginosa [Kan 2017]
- 10 (inhibition above); Epinephelus malabaricus [Ken 2003a]
- 11 purified enzyme mutants H29A and H171A, 4°C, 30 min, both retain over 60% activity; Thermus thermophilus [Li 2016c]
- 2-9 (the pH stability of the enzyme is enhanced by the polysialylation, after 1 h at pH 2-3, the residual enzyme activity of polysialylated SOD is 64-74%, while the native SOD shows quickly decreased activity to 20-38%); Sus scrofa [Wu 2010]
- 2.2-10.2 (purified recombinant enzyme, 10 min, 87% activity within this range remaining, rapid loss above pH 10.2); Meretrix meretrix [Gao 2012]
- 2.2-11 (Cu,Zn-SOD, stable); Citrus limon [Lin 2002]
- 2.3-12; Danio rerio [Ken 2003b]
- 2.3-9; Epinephelus malabaricus [Ken 2003a]
- 2.5-11 (purified recombinnat enzyme, stable in a broad range); Withania somnifera [Madanala 2011]
- 3-10 (CaCu,Zn SOD is stable at a wide storage pH ranging from pH 3 to pH 10. After24 h of incubation, the enzyme retains more than 80% of maximal activity in the pH range of pH 3.0-9.0, whereas at pH 10.0 the enzyme loses 36.21% of maximal activity, profile overview); Curcuma aromatica [Kumar 2014]
- 3-10 (purified recombinant His-tagged enzyme, stable for 2 and 24 h of incubation,after which it retains over 80% activity, 2030% decrease in activity is observed at pH 10.0); Caragana jubata [Kumar 2016]
- 3-10.8 (30 min, pH 3.0: about 30% loss of activity, pH 10.8: rapid inactivation above); Cereibacter sphaeroides [Lumsden 1976]
- 3-11; Halomonas halmophila [Sanchez-Moreno 1989b]
- 3-7 (purified recombinant His-tagged enzyme, stable at); Sonneratia alba [Yang 2015]
- 3-8 (fusion protein with the N-terminal domain of superoxide dismutase from Geobacillus thermodenitrificans NG80-2, more than 90% of initial activity); Saccharolobus solfataricus [Li 2016a]
- 3.5-9.5 (purified recombinant His-tagged enzyme, 25°C, 1 h, stable); Sonneratia alba [Wang 2013]
- 3.5-9.5 (stable at, 25°C); Sonneratia alba [Zeinali 2015]
- 4 (4-10% residual activity due to dissociation of the enzyme dimer); Tatumella ptyseos [Ken 2005b]
- 4 (inactivation below); Conticribra weissflogii [Ken 2005a]
- 4 (purified enzyme, after 10 min 80% activity is remaining, after 120 min less than 40% activity is remaining); Stemona tuberosa [Niyomploy 2013]
- 4 10 recombinant N-terminal domain of the enzyme SOD obtained by in vitro reconstitution (Mn-rec ntdSODAp) exhibits improved optimum temperature at 70°C and dramatically enhanced thermostability especially at 110°C with enhanced pH stability from pH 4 to pH 10; Aeropyrum pernix [Li 2017]
- 4-10 (purified enzyme, 60 min, completely stable); Mycobacterium sp. [Nam 2011]
- 4-10.5 (12 h, 23°C, stable); Thermus aquaticus [Sato 1977]
- 4-11; uncultured bacterium [He 2007]
- 4-11 (stable for 24 h at 4°C); Bombyx mori [Yamamoto 2005]
- 4-12; Conticribra weissflogii [Huang 2005]
- 4-12 (purified native enzyme, activitiy determination after 20-120 min, overview); Stemona tuberosa [Niyomploy 2014]
- 4-12 (stable at); Conticribra weissflogii [Zeinali 2015]
- 4-9 (the purified native enzyme exhibits high thermal stability at 70°C over the pH range from pH 4.0 to pH 9.0); Panax ginseng [Li 2010a]
- 4.5 (decrease in activity by 90%); Mizuhopecten yessoensis [Ikebuchi 2006]
- 5 (wild-type, unstable above); Saccharolobus solfataricus [Li 2016a]
- 5 10 purified enzyme mutants H29A and H171A, 4°C, 30 min, both retain over 80% activity; Thermus thermophilus [Li 2016c]
- 5-10 (over 90% of maximal enzyme activity at pH 7.0-9.0, rapid loss of activity below pH 5.0 and above pH 10.0); Pseudoalteromonas sp. ANT506 [Wang 2016b]
- 5-10 (stable at); Ulva linza [Zeinali 2015]
- 5-10.8 (30 min, unstable below pH 5.5 and above pH 10.8); Arthrospira platensis [Lumsden 1976]
- 5-11; Mizuhopecten yessoensis [Ikebuchi 2006]
- 5-11 (purified recombinant enzyme, 1 h, highly stable at); Geobacillus sp. EPT3 [Zhu 2014]
- 5-11 (purified recombinant enzyme, stable); Hyphantria cunea, Geobacillus sp. [Yamamoto 2007, Zhu 2013]
- 5-11 (quite stable at); Geobacillus sp. EPT3 [Zeinali 2015]
- 5-11 (stable); Bombyx mori [Yamamoto 2007]
- 5-11 (very unstable below pH 5.0); Deinococcus radiophilus [Yun 2004]
- 5-12; Tatumella ptyseos [Ken 2005b]
- 5-6 (at 25°C); Nicotiana tabacum [Sheng 2004]
- 5-8 (rapid inactivation above pH 8.0 and below pH 5.0); Niallia circulans [Lee 1988]
- 5-9 (the purified recombinant enzyme is relatively stable at pH 5.0-9.0, and retains more than 70% of full activity at pH 5.5-8.0); Thermochaetoides thermophila [Zhang 2011]
- 5.5 (5°C, 1 day, 35% loss of activity); Homo sapiens [Matsuda 1990]
- 5.5-9.5 (purified recombinant His-tagged enzyme, 25°C, 1 h, good stability); Jatropha curcas [Ou-Yang 2013]
- 5.8-9.2; Cordyceps militaris [Wang 2005a]
- 6 (purified enzyme, after 45 min 80% activity is remaining, after 120 min 60% activity is remaining); Stemona tuberosa [Niyomploy 2013]
- 6-11 (37°C, 30 min, stable); Gluconobacter cerinus [Tsukuda 1987]
- 6-7 (purified enzyme, strong stability at pH 6.0-7.0, the enzyme survives boiling for 10 min without losing more than 60% of activity); Debaryomyces hansenii [Zeinali 2015]
- 6-7.5 (25°C, 2 h stable); Gallus gallus [Ozturk-Urek 2001]
- 6-9 (25°C); Radix lethospermi [Haddad 2005]
- 6-9 (at pH 6.0 and pH 9.0, the enzyme retains about 78% and 75%, respectively, of maximal activity after 1 h incubation at 37°C); Sardinella aurita [Ben Khaled 2014]
- 6.5-8 (rapid inactivation below pH 6.5 and above pH 8.0, 60% remaiining activity at pH 7.8 after 10 min at 25°C); Kluyveromyces marxianus [Nedeva 2009]
- 7 (20°C, 36 h, stable); Niallia circulans [Lee 1988]
- 7 (rapid inactivation below); Klebsiella aerogenes [Kim 1991]
- 7-11 (25°C, 36 h, stable); Klebsiella aerogenes [Kim 1991]
- 7-8 (purified enzyme, after 60 min 80% activity is remaining, after 120 min 70% activity is remaining); Stemona tuberosa [Niyomploy 2013]
- 7-8.8; Phanerodontia chrysosporium [Oeztuerk 1999]
- 7-9 (purified isozyme SODI, stable); Triticum aestivum [Lai 2008]
- 7.2 (4°C, 1 day, 2% loss of activity); Homo sapiens [Matsuda 1990]
- 8-9.3 (4°C, 1 day, 10-20% loss of activity); Homo sapiens [Matsuda 1990]

References:
[Kim 1991] Kim, S.W.; Lee, S.O.; Lee, T.H. Purification and characterization of superoxide dismutase from Aerobacter aerogenes (1991), Agric. Biol. Chem., 55, 101-108.
[Sevilla 1982] Sevilla, F.; Lopez-Gorge, J.; del Rio, L.A. Characterization of a manganese superoxide dismutase from the higher plant Pisum sativum (1982), Plant Physiol., 70, 1321-1326.
[Sanchez-Moreno 1989b] Sanchez-Moreno, M.; Monteoliva-Sanchez, M.; Ramoz-Cormenzana, A.; Monteoliva, M. Superoxide dismutase in strains of the genus Flavobacterium: isolation and characterization (1989), Arch. Microbiol., 152, 407-410.
[Matsuda 1990] Matsuda, Y.; Hagashiyama, S.; Kijima, Y.; Suzuki, K.; Kawano, K.; Akiyama, M.; Kawata, S.; Tarui, S.; Deutsch, H.F.; Taniguchi, N. Human liver manganese superoxide dismutase. Purification and crystallization, subunit association and sulfhydryl reactivity (1990), Eur. J. Biochem., 194, 713-720.
[Tsukuda 1987] Tsukuda, K.; Kido, T.; Ueda, S.; Terakawa, M.; Shimasue, Y.; Soda, K. Isolation and characterization of manganese-containing superoxide dismutase from Gluconobacter cerinus (1987), Agric. Biol. Chem., 51, 3323-3329.
[Lee 1988] Lee, T.H.; Lee, S.O. Purification and properties of superoxide dismutase from Bacillus circulans (1988), Agric. Biol. Chem., 52, 1361-1367.
[Sato 1977] Sato, S.; Harris, J.I. Superoxide dismutase from Thermus aquaticus. Isolation and characterisation of manganese and apo enzymes (1977), Eur. J. Biochem., 73, 373-381.
[Lumsden 1976] Lumsden, J.; Cammack, R.; Hall, D.O. Purification and physicochemical properties of superoxide dismutase from two photosynthetic microorganisms (1976), Biochim. Biophys. Acta, 438, 380-392.
[Ozturk-Urek 2001] Ozturk-Urek, R.; Tarhan, L. Purification and characterization of superoxide dismutase from chicken liver (2001), Comp. Biochem. Physiol. B, 128, 205-212.
[Lin 2002] Lin, M.W.; Lin, M.T.; Lin, C.T. Copper/zinc-superoxide dismutase from lemon cDNA and enzyme stability (2002), J. Agric. Food Chem., 50, 7264-7270.
[Manduzio 2003] Manduzio, H.; Monsinjon, T.; Rocher, B.; Leboulenger, F.; Galap, C. Characterization of an inducible isoform of the Cu/Zn superoxide dismutase in the blue mussel Mytilus edulis (2003), Aquat. Toxicol., 64, 73-83.
[Yun 2004] Yun, Y.S.; Lee, Y.N. Purification and some properties of superoxide dismutase from Deinococcus radiophilus, the UV-resistant bacterium (2004), Extremophiles, 8, 237-242.
[Ken 2003a] Ken, C.F.; Cheng, Y.F.; Chang, C.F.; Lin, C.T. Copper/zinc-superoxide dismutase from Epinephelus malabaricus cDNA and enzyme property (2003), J. Agric. Food Chem., 51, 5688-5694.
[Ken 2005a] Ken, C.F.; Hsiung, T.M.; Huang, Z.X.; Juang, R.H.; Lin, C.T. Characterization of Fe/Mn-superoxide dismutase from diatom Thallassiosira weissflogii: cloning, expression, and property (2005), J. Agric. Food Chem., 53, 1470-1474.
[Regelsberger 2004] Regelsberger, G.; Laaha, U.; Dietmann, D.; Ruker, F.; Canini, A.; Grilli-Caiola, M.; Furtmuller, P.G.; Jakopitsch, C.; Peschek, G.A.; Obinger, C. The iron superoxide dismutase from the filamentous cyanobacterium Nostoc PCC 7120. Localization, overexpression, and biochemical characterization (2004), J. Biol. Chem., 279, 44384-44393.
[Haddad 2005] Haddad, N.I.; Yuan, Q. Purification and some properties of Cu,Zn superoxide dismutase from Radix lethospermi seed, kind of Chinese traditional medicine (2005), J. Chromatogr. B, 818, 123-131.
[Ken 2003b] Ken, C.F.; Lin, C.T.; Shaw, J.F.; Wu, J.L. Characterization of fish Cu/Zn-superoxide dismutase and its protection from oxidative stress (2003), Mar. Biotechnol., 5, 167-173.
[Marin 2004] Marin, C.; Rodriguez-Gonzalez, I.; Hitos, A.B.; Rosales, M.J.; Dollet, M.; Sanchez-Moreno, M. Purification and characterization of two iron superoxide dismutases of Phytomonas sp. isolated from Euphorbia characias (plant trypanosomatids) (2004), Parasitology, 129, 79-86.
[Moran 2003] Moran, J.F.; James, E.K.; Rubio, M.C.; Sarath, G.; Klucas, R.V.; Becana, M. Functional characterization and expression of a cytosolic iron-superoxide dismutase from cowpea root nodules (2003), Plant Physiol., 133, 773-782.
[Sheng 2004] Sheng, L.; Zheng, X.; Tong, H.; Liu, S.; Du, J.; Liu, Q. Purification and characterization of cytosolic isoenzyme III of Cu,Zn-superoxide dismutase from tobacco leaves (2004), Plant Sci., 167, 1235-1241.
[Tolfo Bittencourt 2004] Tolfo Bittencourt, S.E.; Amaral de Castro, L.; Estrazulas Farias, S.; Nair Bao, S.; Schrank, A.; Henning Vainstein, M. Purification and ultrastructural localization of a copper-zinc superoxide dismutase (CuZnSOD) from the entomopathogenic and acaricide fungus Metarhizium anisopliae (2004), Res. Microbiol., 155, 681-687.
[He 2007] He, Y.Z.; Fan, K.Q.; Jia, C.J.; Wang, Z.J.; Pan, W.B.; Huang, L.; Yang, K.Q.; Dong, Z.Y. Characterization of a hyperthermostable Fe-superoxide dismutase from hot spring (2007), Appl. Microbiol. Biotechnol., 75, 367-376.
[Yamamoto 2005] Yamamoto, K.; Zhang, P.; He, N.; Wang, Y.; Aso, Y.; Banno, Y.; Fujii, H. Molecular and biochemical characterization of manganese-containing superoxide dismutase from the silkworm, Bombyx mori (2005), Comp. Biochem. Physiol. B, 142B, 403-409.
[Ekanayake 2006] Ekanayake, P.M.; Kang, H.; De Zyosa, M.; Jee, Y.; Lee, Y.; Lee, J. Molecular cloning and characterization of Mn-superoxide dismutase from disk abalone (Haliotis discus discus) (2006), Comp. Biochem. Physiol. B, 145B, 318-324.
[Wang 2005a] Wang, Z.; He, Z.; Li, S.; Yuan, Q. Purification and partial characterization of Cu,Zn containing superoxide dismutase from entomogenous fungal species Cordyceps militaris (2005), Enzyme Microb. Technol., 36, 862-869.
[Dufernez 2006] Dufernez, F.; Yernaux, C.; Gerbod, D.; Noel, C.; Chauvenet, M.; Wintjens, R.; Edgcomb, V.P.; Capron, M.; Opperdoes, F.R.; Viscogliosi, E. The presence of four iron-containing superoxide dismutase isozymes in trypanosomatidae: characterization, subcellular localization, and phylogenetic origin in Trypanosoma brucei (2006), Free Radic. Biol. Med., 40, 210-225.
[Ikebuchi 2006] Ikebuchi, M.; Takeuchi, K.; Yamane, T.; Ogikubo, O.; Maeda, T.; Kimura, H.; Ohkubo, I. Primary structure and properties of Mn-superoxide dismutase from scallop adductor muscle (2006), Int. J. Biochem. Cell Biol., 38, 521-532.
[Huang 2005] Huang, J.K.; Wen, L.; Ma, H.; Huang, Z.X.; Lin, C.T. Biochemical characterization of a cambialistic superoxide dismutase isozyme from diatom Thallassiosira weissflogii: cloning, expression, and enzyme stability (2005), J. Agric. Food Chem., 53, 6319-6325.
[Wang 2005b] Wang, Z.; He, Z.; Shen, Q.; Gu, Y.; Li, S.; Yuan, Q. Purification and partial characterization of recombinant Cu, Zn containing superoxide dismutase of Cordyceps militaris in E.coli (2005), J. Chromatogr. B, 826, 114-121.
[Ken 2005b] Ken, C.F.; Lee, C.C.; Duan, K.J.; Lin, C.T. Unusual stability of manganese superoxide dismutase from a new species, Tatumella ptyseos ct: its gene structure, expression, and enzyme properties (2005), Protein Expr. Purif., 40, 42-50.
[Gogliettino 2004] Gogliettino, M.A.; Tanfani, F.; Scire, A.; Ursby, T.; Adinolfi, B.S.; Cacciamani, T.; De Vendittis, E. The role of Tyr41 and His155 in the functional properties of superoxide dismutase from the archaeon Sulfolobus solfataricus (2004), Biochemistry, 43, 2199-2208.
[Dello Russo 1997] Dello Russo, A.; Rullo, R.; Nitti, G.; Masullo, M.; Bocchini, V. Iron superoxide dismutase from the archaeon Sulfolobus solfataricus: average hydrophobicity and amino acid weight are involved in the adaptation of proteins to extreme environments (1997), Biochim. Biophys. Acta, 1343, 23-30.
[Heim 2003] Heim, S.; Ferrer, M.; Heuer, H.; Regenhardt, D.; Nimtz, M.; Timmis, K.N. Proteome reference map of Pseudomonas putida strain KT2440 for genome expression profiling: distinct responses of KT2440 and Pseudomonas aeruginosa strain PAO1 to iron deprivation and a new form of superoxide dismutase (2003), Environ. Microbiol., 5, 1257-1269.
[Yamamoto 2007] Yamamoto, K.; Kimura, M.; Aso, Y.; Banno, Y.; Koga, K. Characterization of superoxide dismutase from the fall webworm, Hyphantria cunea: comparison of its properties to superoxide dismutase from the silkworm Bombyx mori (2007), Appl. Entomol. Zool., 42, 465-472.
[Raimondi 2008] Raimondi, S.; Uccelletti, D.; Matteuzzi, D.; Pagnoni, U.M.; Rossi, M.; Palleschi, C. Characterization of the superoxide dismutase SOD1 gene of Kluyveromyces marxianus L3 and improved production of SOD activity (2008), Appl. Microbiol. Biotechnol., 77, 1269-1277.
[Lai 2008] Lai, L.S.; Chang, P.C.; Chang, C.T. Isolation and characterization of superoxide dismutase from wheat seedlings (2008), J. Agric. Food Chem., 56, 8121-8129.
[Rodriguez-Serrano 2007] Rodriguez-Serrano, M.; Romero-Puertas, M.C.; Pastori, G.M.; Corpas, F.J.; Sandalio, L.M.; del Rio, L.A.; Palma, J.M. Peroxisomal membrane manganese superoxide dismutase: characterization of the isozyme from watermelon (Citrullus lanatus Schrad.) cotyledons (2007), J. Exp. Bot., 58, 2417-2427.
[Wang 2008] Wang, X.; Yang, H.; Ruan, L.; Liu, X.; Li, F.; Xu, X. Cloning and characterization of a thermostable superoxide dismutase from the thermophilic bacterium Rhodothermus sp. XMH10 (2008), J. Ind. Microbiol. Biotechnol., 35, 133-139.
[Zhang 2008] Zhang, K.; Wang, G.; Zou, Z.; Jia, X.; Wang, S.; Lin, P.; Chen, Y.; Zhang, Z.; Wang, Y. Cloning, characterization and TBT exposure response of CuZn superoxide dismutase from Haliotis diversicolor supertexta (2008), Mol. Biol. Rep., 36, 583-594.
[Seo 2007] Seo, S.N.; Lee, J.H.; Kim, Y.M. Characterization of an iron- and manganese-containing superoxide dismutase from Methylobacillus sp. strain SK1 DSM 8269 (2007), Mol. Cells, 23, 370-378.
[Dufernez 2008] Dufernez, F.; Derelle, E.; Noel, C.; Sanciu, G.; Mantini, C.; Dive, D.; Soyer-Gobillard, M.O.; Capron, M.; Pierce, R.J.; Wintjens, R.; Guillebault, D.; Viscogliosi, E. Molecular characterization of iron-containing superoxide dismutases in the heterotrophic dinoflagellate Crypthecodinium cohnii (2008), Protist, 159, 223-238.
[Dolashki 2008] Dolashki, A.; Abrashev, R.; Stevanovic, S.; Stefanova, L.; Ali, S.A.; Velkova, L.; Hristova, R.; Angelova, M.; Voelter, W.; Devreese, B.; Van Beeumen, J.; Dolashka-Angelova, P. Biochemical properties of Cu/Zn-superoxide dismutase from fungal strain Aspergillus niger 26 (2008), Spectrochim. Acta A. Mol. Biomol. Spectrosc., 71, 975-983.
[Sanchez-Venegas 2009] Sanchez-Venegas, J.R.; Dinamarca, J.; Moraga, A.G.; Gidekel, M. Molecular characterization of a cDNA encoding Cu/Zn superoxide dismutase from Deschampsia antarctica and its expression regulated by cold and UV stresses (2009), BMC Res. Notes, 2, 198.
[Lin 2009a] Lin, C.T.; Tseng, W.C.; Hsiao, N.W.; Chang, H.H.; Ken, C.F. Characterization, molecular modelling and developmental expression of zebrafish manganese superoxide dismutase (2009), Fish Shellfish Immunol., 27, 318-324.
[Park 2009] Park, H.; Ahn, I.Y.; Lee, J.K.; Shin, S.C.; Lee, J.; Choy, E.J. Molecular cloning, characterization, and the response of manganese superoxide dismutase from the Antarctic bivalve Laternula elliptica to PCB exposure (2009), Fish Shellfish Immunol., 27, 522-528.
[Nedeva 2009] Nedeva, T.; Dolashka-Angelova, P.; Moshtanska, V.; Voelter, W.; Petrova, V.; Kujumdzieva, A. Purification and partial characterization of Cu/Zn superoxide dismutase from Kluyveromyces marxianus yeast (2009), J. Chromatogr. B, 877, 3529-3536.
[Song 2009] Song, N.N.; Zheng, Y.; E, S.J.; Li, D.C. Cloning, expression, and characterization of thermostable manganese superoxide dismutase from Thermoascus aurantiacus var. levisporus (2009), J. Microbiol., 47, 123-130.
[Mateo 2008] Mateo, H.; Marin, C.; Perez-Cordon, G.; Sanchez-Moreno, M. Purification and biochemical characterization of four iron superoxide dismutases in Trypanosoma cruzi (2008), Mem. Inst. Oswaldo Cruz, 103, 271-276.
[Guo 2008] Guo, F.X.; Shi-Jin, E.; Liu, S.A.; Chen, J.; Li, D.C. Purification and characterization of a thermostable MnSOD from the thermophilic fungus Chaetomium thermophilum (2008), Mycologia, 100, 375-380.
[Kang 2008] Kang, J.M.; Cheun, H.I.; Kim, J.; Moon, S.U.; Park, S.J.; Kim, T.S.; Sohn, W.M.; Na, B.K. Identification and characterization of a mitochondrial iron-superoxide dismutase of Cryptosporidium parvum (2008), Parasitol. Res., 103, 787-795.
[Li 2010a] Li, H.Y.; Zhao, Y.; Cao, Y.; Wang, W.N.; Zhao, D.Q. Purification and characterization of a superoxide dismutase from Panax ginseng (2010), Biomed. Chromatogr., 24, 1203-1207.
[Wu 2010] Wu, J.R.; Lin, Y.; Zheng, Z.Y.; Lin, C.C.; Zhan, X.B.; Shen, Y.Q. Improvement of the CuZn-superoxide dismutase enzyme activity and stability as a therapeutic agent by modification with polysialic acids (2010), Biotechnol. Lett., 32, 1939-1945.
[Zhang 2011] Zhang, L.Q.; Guo, F.X.; Xian, H.Q.; Wang, X.J.; Li, A.N.; Li, D.C. Expression of a novel thermostable Cu, Zn-superoxide dismutase from Chaetomium thermophilum in Pichia pastoris and its antioxidant properties (2011), Biotechnol. Lett., 33, 1127-1132.
[Liu 2011] Liu, J.; Yin, M.; Zhu, H.; Lu, J.; Cui, Z. Purification and characterization of a hyperthermostable Mn-superoxide dismutase from Thermus thermophilus HB27 (2011), Extremophiles, 15, 221-226.
[Maaty 2009] Maaty, W.S.; Wiedenheft, B.; Tarlykov, P.; Schaff, N.; Heinemann, J.; Robison-Cox, J.; Valenzuela, J.; Dougherty, A.; Blum, P.; Lawrence, C.M.; Douglas, T.; Young, M.J.; Bothner, B. Something old, something new, something borrowed; how the thermoacidophilic archaeon Sulfolobus solfataricus responds to oxidative stress (2009), PLoS One, 4, e6964.
[Slutskaya 2012] Slutskaya, E.S.; Bezsudnova, E.Y.; Mardanov, A.V.; Safenkova, I.V.; Kleimenov, S.Y.; Chebotareva, N.A.; Gumerov, V.M.; Ravin, N.V.; Skryabin, K.G.; Popov, V.O. Iron-dependent superoxide dismutase from novel thermoacidophilic crenarchaeon Acidilobus saccharovorans: from gene to active enzyme (2012), Biochemistry (Moscow), 77, 1368-1376.
[Ou-Yang 2013] Ou-Yang, C.; Cai, F.; Gao, S.; Niu, B.; Wang, S.; Chen, F. Cloning, overexpression, purification, and characterization of a new iron superoxide dismutase from Jatropha curcas (2013), Biotechnol. Appl. Biochem., 59, 338-345.
[Madanala 2011] Madanala, R.; Gupta, V.; Deeba, F.; Upadhyay, S.K.; Pandey, V.; Singh, P.K.; Tuli, R. A highly stable Cu/Zn superoxide dismutase from Withania somnifera plant: gene cloning, expression and characterization of the recombinant protein (2011), Biotechnol. Lett., 33, 2057-2063.
[Nonaka 2014] Nonaka, K.; Yoon, K.S.; Ogo, S. Biochemical characterization of psychrophilic Mn-superoxide dismutase from newly isolated Exiguobacterium sp. OS-77 (2014), Extremophiles, 18, 363-373.
[Mahanty 2012] Mahanty, S.; Kaul, T.; Pandey, P.; Reddy, R.A.; Mallikarjuna, G.; Reddy, C.S.; Sopory, S.K.; Reddy, M.K. Biochemical and molecular analyses of copper-zinc superoxide dismutase from a C4 plant Pennisetum glaucum reveals an adaptive role in response to oxidative stress (2012), Gene, 505, 309-317.
[Areekit 2011] Areekit, S.; Kanjanavas, P.; Khawsak, P.; Pakpitchareon, A.; Potivejkul, K.; Chansiri, G.; Chansiri, K. Cloning, expression, and characterization of thermotolerant manganese superoxide dismutase from Bacillus sp. MHS47 (2011), Int. J. Mol. Sci., 12, 844-856.
[Nam 2011] Nam, J.S.; Yoon, J.H.; Lee, H.I.; Kim, S.W.; Ro, Y.T. Molecular cloning, purification, and characterization of a superoxide dismutase from a fast-growing Mycobacterium sp. strain JC1 DSM 3803 (2011), J. Microbiol., 49, 399-406.
[Gao 2012] Gao, X.; He, C.; Liu, H.; Li, H.; Zhu, D.; Cai, S.; Xia, Y.; Wang, Y.; Yu, Z. Intracellular Cu/Zn superoxide dismutase (Cu/Zn-SOD) from hard clam Meretrix meretrix: its cDNA cloning, mRNA expression and enzyme activity (2012), Mol. Biol. Rep., 39, 10713-10722.
[Dhar 2013] Dhar, M.S.; Gupta, V.; Virdi, J.S. Detection, distribution and characterization of novel superoxide dismutases from Yersinia enterocolitica Biovar 1A (2013), PLoS ONE, 8, e63919.
[Niyomploy 2013] Niyomploy, P.; Boonsombat, R.; Karnchanatat, A.; Sangvanich, P. A superoxide dismutase purified from the roots from Stemona tuberosa (2013), Prep. Biochem. Biotechnol., 12, 663-679.
[Wang 2013] Wang, F.; Wu, Q.; Zhang, Z.; Chen, S.; Zhou, R. Cloning, expression, and characterization of iron superoxide dismutase in Sonneratia alba, a highly salt tolerant mangrove tree (2013), Protein J., 32, 259-265.
[Orzolek 2013] Orzolek, A.; Wysocki, P.; Strzezek, J.; Kordan, W. Superoxide dismutase (SOD) in boar spermatozoa: purification, biochemical properties and changes in activity during semen storage (16?C) in different extenders (2013), Reprod. Biol., 13, 34-40.
[Zhu 2013] Zhu, Y.; Wang, G.; Ni, H.; Xiao, A.; Cai, H. Cloning and characterization of a new manganese superoxide dismutase from deep-sea thermophile Geobacillus sp. EPT3 (2013), World J. Microbiol. Biotechnol., 30, 1347-1357.
[Chao 2013] Chao, O.Y.; Gao, S.; Cai, F.; Chung, T.W.; Wang, S.H.; Chen, F. Cloning, expression, and purification of a Cu/Zn superoxide dismutase from Jatropha curcas (2013), Z. Naturforsch. C, 68, 60-69.
[Li 2016a] Li, M.; Zhu, L.; Wang, W. Improving the thermostability and stress tolerance of an archaeon hyperthermophilic superoxide dismutase by fusion with a unique N-terminal domain (2016), Springerplus, 5, 241.
[Oeztuerk 1999] Oeztuerk, R.; Bozkaya, L.; Atav, E.; Saglam, N.; Tarhan, L. Purification and characterization of superoxide dismutase from Phanerochaete chrysosporium (1999), Enzyme Microb. Technol., 25, 392-399 .
[Rojas-Contreras 2015] Rojas-Contreras, J.A.; de la Rosa, A.P.; De Leon-Rodriguez, A. Expression and characterization of a recombinant psychrophilic Cu/Zn superoxide dismutase from Deschampsia antarctica E. Desv. [Poaceae] (2015), Appl. Biochem. Biotechnol., 175, 3287-3296 .
[Montero-Moran 2015] Montero-Moran, G.M.; Sampedro, J.G.; Saab-Rincon, G.; Cervantes-Gonzalez, M.A.; Huerta-Ocampo, J.A.; De Leon-Rodriguez, A.; Barba de la Rosa, A.P. Biochemical and molecular characterization of a novel Cu/Zn superoxide dismutase from Amaranthus hypochondriacus L. an intrinsically disordered protein (2015), Appl. Biochem. Biotechnol., 176, 2328-2345 .
[Ben Khaled 2014] Ben Khaled, H.; Ktari, N.; Siala, R.; Hmidet, N.; Bayoudh, A.; Nasri, M.; Ghorbel, S. A heat-stable Cu/Zn superoxide dismutase from the viscera of sardinelle (Sardinella aurita) purification and biochemical characterization (2014), Biologia (Poland), 69, 1770-1776 .
[Li 2017] Li, M.; Guo, S.; Li, X.; Wang, Q.; Zhu, L.; Yin, C.; Wang, W. Engineering a highly thermostable and stress tolerant superoxide dismutase by N-terminal modification and metal incorporation (2017), Biotechnol. Bioprocess Eng., 22, 725-733 .
[Tuteja 2015] Tuteja, N.; Mishra, P.; Yadav, S.; Tajrishi, M.; Baral, S.; Sabat, S.C. Heterologous expression and biochemical characterization of a highly active and stable chloroplastic CuZn-superoxide dismutase from Pisum sativum (2015), BMC Biotechnol., 15, 3-3 .
[Longoni 2014] Longoni, S.S.; Marin, C.; Sanchez-Moreno, M. Excreted Leishmania peruviana and Leishmania amazonensis iron-superoxide dismutase purification specific antibody detection in Colombian patients with cutaneous leishmaniasis (2014), Free Radic. Biol. Med., 69, 26-34 .
[Zeinali 2017] Zeinali, F.; Homaei, A.; Kamrani, E. Identification and kinetic characterization of a novel superoxide dismutase from Avicennia marina an antioxidant enzyme with unique features (2017), Int. J. Biol. Macromol., 105, 1556-1562 .
[Zeinali 2015] Zeinali, F.; Homaei, A.; Kamrani, E. Sources of marine superoxide dismutases characteristics and applications (2015), Int. J. Biol. Macromol., 79, 627-637 .
[Yang 2015] Yang, E.; Yi, S.; Bai, F.; Niu, D.; Zhong, J.; Wu, Q.; Chen, S.; Zhou, R.; Wang, F. Cloning, characterization and expression pattern analysis of a cytosolic copper/zinc superoxide dismutase (SaCSD1) in a highly salt tolerant mangrove (Sonneratia alba) (2015), Int. J. Mol. Sci., 17, E4 .
[Wang 2016b] Wang, Q.F.; Wang, Y.F.; Hou, Y.H.; Shi, Y.L.; Han, H.; Miao, M.; Wu, Y.Y.; Liu, Y.P.; Yue, X.N.; Li, Y.J. Cloning, expression and biochemical characterization of recombinant superoxide dismutase from Antarctic psychrophilic bacterium Pseudoalteromonas sp. ANT506 (2016), J. Basic Microbiol., 56, 753-761 .
[Kan 2017] Kan, G.; Wen, H.; Wang, X.; Zhou, T.; Shi, C. Cloning and characterization of iron-superoxide dismutase in Antarctic yeast strain Rhodotorula mucilaginosa AN5 (2017), J. Basic Microbiol., 57, 680-690 .
[Niyomploy 2014] Niyomploy, P.; Boonsombat, R.; Karnchanatat, A.; Sangvanich, P. A superoxide dismutase purified from the roots from Stemona tuberosa (2014), Prep. Biochem. Biotechnol., 44, 663-679 .
[Kumar 2014] Kumar, A.; Kaachra, A.; Bhardwaj, S.; Kumar, S. Copper, zinc superoxide dismutase of Curcuma aromatica is a kinetically stable protein (2014), Process Biochem., 49, 1288-1296 .
[Kumar 2016] Kumar, A.; Sharma, M.; Bhardwaj, P.; Vats, S.; Singh, D.; Kumar, S. Copper, zinc superoxide dismutase from Caragana jubata a thermostable enzyme that functions under a broad pH and temperature window (2016), Process Biochem., 51, 1434-1444 .
[Li 2016c] Li, H.; Feng, Z.; Sun, Y.; Ning, S.; Zhou, W.; Liu, A.; Pan, F.; Zhao, X.; Zhu, H.; Lu, J. Engineering a thermostable iron superoxide dismutase based on manganese superoxide dismutase from Thermus thermophilus (2016), Process Biochem., 51, 39-47 .
[Zhu 2014] Zhu, Y.; Wang, G.; Ni, H.; Xiao, A.; Cai, H. Cloning and characterization of a new manganese superoxide dismutase from deep-sea thermophile Geobacillus sp. EPT3 (2014), World J. Microbiol. Biotechnol., 30, 1347-1357 .
[Gu 2014] Gu, W.; Chen, J.; Hou, L.; Huang, Y.; Xia, S.; Meng, Q.; Wang, W. The superoxide dismutase from red claw crayfish, Cherax quadricarinatus molecular cloning and characterization analysis (2014), Zool. Sci., 31, 725-734 .